Target: BLOC1S5
Organism: Homo sapiens
Identifier: Q8TDH9
Protein name: Biogenesis of lysosome-related organelles complex 1 subunit 5

Regulation collected from pathway and interaction resources:
1. Signalling regulators without a cited paper, each acts on BLOC1S5: BCKDK [PhosphoPoint]
2. Binding partners, no direction known: BLOC1S1 [HINT, HPRD; PMID 15102850, 22203680, 33961781]; BLOC1S2 [HINT, HPRD, IntAct, Lit-BM-17, SPIKE; PMID 15102850, 33961781, 17145710]; BLOC1S3 [HINT, SPIKE; PMID 15102850, 33961781, 17145710]; BLOC1S6 [BioGRID, HINT, SPIKE; PMID 12019270, 15102850, 22203680, 33961781, 17145710]; DTNBP1 [HINT, HPRD, IntAct, Lit-BM-17, SPIKE; PMID 15102850, 16448387, 22203680, 33961781, 26186194, 17145710]; SNAPIN [HINT, HPRD; PMID 15102850, 33961781]; TSNAX [HuRI, IntAct; PMID 25416956, 32296183]

Intercellular roles and location: intracellular